# Difenoxin hydrochloride
KEGG drug D11583

Properties:
* Formula: C28H28N2O2. HCl
* Exact mass: 460.1918
* Mol weight: 460.99

Efficacy:
* Antidiarrheal, Antiperistaltic, Opioid receptor agonist

Targets:
* OPRM1

Pathways of the targets:
* Neuroactive ligand-receptor interaction (hsa04080)

Class:
* Neuropsychiatric agent
* DG01564  Opioid receptor agonist
* DG01563  mu-Opioid receptor agonist

Classification:
* Anatomical Therapeutic Chemical (ATC) classification > A ALIMENTARY TRACT AND METABOLISM > A07 ANTIDIARRHEALS, INTESTINAL ANTIINFLAMMATORY/ANTIINFECTIVE AGENTS > A07D ANTIPROPULSIVES > A07DA Antipropulsives > A07DA04 Difenoxin
* Drug groups > Neuropsychiatric agent > DG01564  Opioid receptor agonist > DG01563  mu-Opioid receptor agonist > DG03054  Difenoxin
* Target-based classification of drugs > G Protein-coupled receptors > Rhodopsin family > Opioid > OPRM1

Comment:
* ATC code: A07DA04
* Chemical structure group: DG03054
* Product (mixture): D02128<US>

Cross-references:
* CAS: 35607-36-4
* PubChem: 384585558
